One subsystem of iECO111_1330, a genome-scale metabolic model of Escherichia coli O111:H- str. 11128: 41 reactions and 40 genes.

reaction | equation | compartment | EC | gene rule | PMID
Adenosylmethionine decarboxylase | S-Adenosyl-L-methionine + H+ => S-Adenosylmethioninamine + CO2 | cytosol | 4.1.1.50 | speD [ECO111_0121] | -
Aminopropylcadaverine synthase | 1,5-Diaminopentane + S-Adenosylmethioninamine => 5-Methylthioadenosine + H+ + N-3-aminopropyl-1,5-diaminopentane | cytosol | 2.5.1.16 | speE [ECO111_0122] | -
Methylthioadenosine nucleosidase | 5-Methylthioadenosine + H2O => 5-Methylthio-D-ribose + Adenine | cytosol | 3.2.2.9, 3.2.2.16 | pfs [ECO111_0161] | -
Spermidine synthase | S-Adenosylmethioninamine + Putrescine => 5-Methylthioadenosine + H+ + Spermidine | cytosol | 2.5.1.16 | speE [ECO111_0122] | -
Glutathionylspermidine synthetase | ATP + Reduced glutathione + Spermidine => ADP + Glutathionylspermidine + H+ + Phosphate | cytosol | 6.3.1.8, 6.3.1.9 | gss [ECO111_3818] | -
Glutathionylspermidine amidase | Glutathionylspermidine + H2O => Reduced glutathione + Spermidine | cytosol | 3.5.1.-, 3.5.1.78 | gss [ECO111_3818] | -
Spermidine acetyltransferase | Acetyl-CoA + Spermidine => N1-Acetylspermidine + Coenzyme A + H+ | cytosol | 2.3.1.57 | speG [ECO111_2051] | -
Spermidine acetyltransferase (N8) | Acetyl-CoA + Spermidine => Coenzyme A + H+ + N8-Acetylspermidine | cytosol | 2.6.1.29, 2.3.1.57 | speG [ECO111_2051] | -
Acetylornithine deacetylase | N2-Acetyl-L-ornithine + H2O => Acetate + Ornithine | cytosol | 3.5.1.16, 3.5.1.14 | argE [ECO111_4782] | -
Ornithine carbamoyltransferase | Carbamoyl phosphate + Ornithine <=> L-Citrulline + H+ + Phosphate | cytosol | 2.1.3.3 | argI [ECO111_5138] | -
Argininosuccinate synthase | L-Aspartate + ATP + L-Citrulline => AMP + N(omega)-(L-Arginino)succinate + H+ + Diphosphate | cytosol | 6.3.4.5 | argG [ECO111_3995] | -
Argininosuccinate lyase | N(omega)-(L-Arginino)succinate <=> L-Arginine + Fumarate | cytosol | 4.3.2.1 | argH [ECO111_4785] | -
Arginine decarboxylase | L-Arginine + H+ => Agmatine + CO2 | cytosol | 4.1.1.19 | adiA [ECO111_4987] | -
Agmatinase | Agmatine + H2O => Putrescine + Urea | cytosol | 3.5.3.11 | speB [ECO111_3684] | -
Putrescine Transaminase | 2-Oxoglutarate + Putrescine => 4-Aminobutanal + L-Glutamate | cytosol | 2.6.1.29, 2.6.1.82 | ygjG [ECO111_3895] | -
Aminobutyraldehyde dehydrogenase | 4-Aminobutanal + H2O + Nicotinamide adenine dinucleotide => 4-Aminobutanoate + 2 H+ + Nicotinamide adenine dinucleotide - reduced | cytosol | 1.2.1.19, 1.2.1.3, 1.2.1.- | ydcW [ECO111_1833] | -
4-aminobutyrate transaminase | 4-Aminobutanoate + 2-Oxoglutarate => L-Glutamate + Succinic semialdehyde | cytosol | 2.6.1.19 | gabT [ECO111_3386] or puuE [ECO111_1685] | -
N-acetylglutamate synthase | Acetyl-CoA + L-Glutamate => N-Acetyl-L-glutamate + Coenzyme A + H+ | cytosol | 2.3.1.1 | argA [ECO111_3546] | -
Acetylglutamate kinase | N-Acetyl-L-glutamate + ATP => N-Acetyl-L-glutamyl 5-phosphate + ADP | cytosol | 2.7.2.8 | argB [ECO111_4784] | -
N-acetyl-g-glutamyl-phosphate reductase | N-Acetyl-L-glutamate 5-semialdehyde + Nicotinamide adenine dinucleotide phosphate + Phosphate <=> N-Acetyl-L-glutamyl 5-phosphate + H+ + Nicotinamide adenine dinucleotide phosphate - reduced | cytosol | 1.2.1.38 | argC [ECO111_4783] | -
Acetylornithine transaminase | N2-Acetyl-L-ornithine + 2-Oxoglutarate <=> N-Acetyl-L-glutamate 5-semialdehyde + L-Glutamate | cytosol | 2.6.1.11 | astC [ECO111_2259] or argD [ECO111_4169] | -
N-acetylornithine deacetylase | N-Acetyl-L-glutamate 5-semialdehyde + H2O => Acetate + L-Glutamate 5-semialdehyde | cytosol | - | argE [ECO111_4782] | -
L-glutamate 5-semialdehyde dehydratase (spontaneous) | L-Glutamate 5-semialdehyde => 1-Pyrroline-5-carboxylate + H2O + H+ | cytosol | - | none (spontaneous) | -
1-pyrroline-5-carboxylate dehydrogenase | 1-Pyrroline-5-carboxylate + 2 H2O + Nicotinamide adenine dinucleotide => L-Glutamate + H+ + Nicotinamide adenine dinucleotide - reduced | cytosol | 1.5.1.12, 1.2.1.88 | putA [ECO111_1203] | -
Glutamate 5-kinase | ATP + L-Glutamate => ADP + L-Glutamate 5-phosphate | cytosol | 2.7.2.11 | proB [ECO111_0304] | -
Glutamate-5-semialdehyde dehydrogenase | L-Glutamate 5-phosphate + H+ + Nicotinamide adenine dinucleotide phosphate - reduced => L-Glutamate 5-semialdehyde + Nicotinamide adenine dinucleotide phosphate + Phosphate | cytosol | 1.2.1.41 | proA [ECO111_0305] | -
2-keto-4-methylthiobutyrate transamination | 2-keto-4-methylthiobutyrate + L-Glutamate => 2-Oxoglutarate + L-Methionine | cytosol | 2.6.1.57, 2.6.1.5 | tyrB [ECO111_4928] | -
Succinylornithine transaminase | 2-Oxoglutarate + N2-Succinyl-L-ornithine => L-Glutamate + N2-Succinyl-L-glutamate 5-semialdehyde | cytosol | 2.6.1.81 | astC [ECO111_2259] | -
Succinylglutamic semialdehyde dehydrogenase | H2O + Nicotinamide adenine dinucleotide + N2-Succinyl-L-glutamate 5-semialdehyde => 2 H+ + Nicotinamide adenine dinucleotide - reduced + N2-Succinyl-L-glutamate | cytosol | 1.2.1.71 | astD [ECO111_2257] | -
Succinylglutamate desuccinylase | H2O + N2-Succinyl-L-glutamate => L-Glutamate + Succinate | cytosol | 3.5.1.96 | astE [ECO111_2255] | -
Pyrroline-5-carboxylate reductase | 1-Pyrroline-5-carboxylate + 2 H+ + Nicotinamide adenine dinucleotide phosphate - reduced => Nicotinamide adenine dinucleotide phosphate + L-Proline | cytosol | 1.5.1.2 | proC [ECO111_0416] | -
Proline dehydrogenase | Flavin adenine dinucleotide oxidized + L-Proline => 1-Pyrroline-5-carboxylate + Flavin adenine dinucleotide reduced + H+ | cytosol | 1.5.-.-, 1.5.99.8 | putA [ECO111_1203] | -
Gamma-hydroxybutyrate dehydrogenase (NADH) | H+ + Nicotinamide adenine dinucleotide - reduced + Succinic semialdehyde <=> Gamma-hydroxybutyrate + Nicotinamide adenine dinucleotide | cytosol | 1.1.1.61 | yihU [ECO111_4702] | -
Succinate-semialdehyde dehydrogenase (NAD) | H2O + Nicotinamide adenine dinucleotide + Succinic semialdehyde => 2 H+ + Nicotinamide adenine dinucleotide - reduced + Succinate | cytosol | 1.2.1.16, 1.2.1.24 | yneI [ECO111_1921] | -
Succinate-semialdehyde dehydrogenase (NADP) | H2O + Nicotinamide adenine dinucleotide phosphate + Succinic semialdehyde => 2 H+ + Nicotinamide adenine dinucleotide phosphate - reduced + Succinate | cytosol | 1.2.1.79, 1.2.1.16 | gabD [ECO111_3385] or yneI [ECO111_1921] | -
Arginine succinyltransferase | L-Arginine + Succinyl-CoA => Coenzyme A + H+ + N2-Succinyl-L-arginine | cytosol | 2.3.1.109 | astA [ECO111_2258] | -
Succinylarginine dihydrolase | 2 H2O + 2 H+ + N2-Succinyl-L-arginine => CO2 + 2 Ammonium + N2-Succinyl-L-ornithine | cytosol | 3.5.3.23 | astB [ECO111_2256] | -
Ornithine Decarboxylase | H+ + Ornithine => CO2 + Putrescine | cytosol | 4.1.1.17 | speC [ECO111_3716] | -
Aminopeptidase (pro-gly) | H2O + L-Prolinylglycine => Glycine + L-Proline | cytosol | - | pepA [ECO111_5144] or pepD [ECO111_0299] or pepB [ECO111_3247] or pepN [ECO111_1000] | -
Arginine decarboxylase | L-Arginine + H+ => Agmatine + CO2 | periplasm | 4.1.1.19 | speA [ECO111_3686] | -
Carbamoyl-phosphate synthase (glutamine-hydrolysing) | 2 ATP + L-Glutamine + H2O + Bicarbonate => 2 ADP + Carbamoyl phosphate + L-Glutamate + 2 H+ + Phosphate | cytosol | 6.3.5.5 | carA [ECO111_0032] and carB [ECO111_0033] | -

Genes: gabT, puuE, ydcW, argB, argA, speD, argE, astC, argD, speB, argC, speE, pepA, pepD, pepB, pepN, adiA, speA, argH, argG, carA, carB, astA, proA, yihU, gss, proB, pfs, argI, speC, putA, proC, ygjG, astB, astE, astD, speG, yneI, gabD, tyrB

Subsystem: Arginine and Proline Metabolism